Calcifediol
Tetraodon, Comparative Toxicogenomics Database, MeSH D002112

Calcifediol results in increased activity of protein:
- VDR (PMID 21291553)
